A KEGG ortholog group

## Pathways
- Virion - Bacteriophage lambda (map03258)

## Functional classification
- KEGG Orthology (KO) > Brite Hierarchies > Viral protein families > Viral proteins
- Viral proteins > dsDNA viruses (phages) > Escherichia phage

This ortholog is Enterobacteria phage tail tip protein M.
KEGG ortholog K26973
Symbol: M

## References
- Katsura I. Morphogenesis of bacteriophage lambda tail. Polymorphism in the assembly of the major tail protein. J Mol Biol 107:307-26 (1976) PMID:1003470
